Causal activity model. Organism: Homo sapiens.

1. G protein-coupled olfactory receptor activity, enabled by OR5AN1 [direct assay: PMID 25901328, PMID 27098692]
   input: GNAL [GO_REF:0000024]
   occurs in: plasma membrane (part of olfactory epithelium) [PMID 25901328]
   part of: adenylate cyclase-activating G protein-coupled receptor signaling pathway (part of detection of chemical stimulus involved in sensory perception of smell) [GO_REF:0000024]
   small-molecule activator (+): Muscone
   directly positively regulates (+) step 2 (GNAL G protein activity)
2. G protein activity, enabled by GNAL [sequence similarity: GO_REF:0000024]
   occurs in: cytoplasmic side of plasma membrane (part of olfactory epithelium) [GO_REF:0000024]
   part of: adenylate cyclase-activating G protein-coupled receptor signaling pathway (part of sensory perception of smell) [GO_REF:0000024]
   directly positively regulates (+) step 3 (ADCY3 adenylate cyclase activity) [sequence similarity: GO_REF:0000024]
3. adenylate cyclase activity, enabled by ADCY3 [sequence similarity: GO_REF:0000024]
   occurs in: plasma membrane (part of olfactory epithelium) [GO_REF:0000024]
   output: 3',5'-cyclic AMP [GO_REF:0000024]
   part of: adenylate cyclase-activating G protein-coupled receptor signaling pathway (part of sensory perception of smell) [GO_REF:0000024]

Gene products: ADCY3, GNAL, OR5AN1

Model: OR5AN1-mediated olfactory signaling via G-alpha-olf ("olfactory", activating adenylate cyclase) following activation by muscone (Human).